MNXR204665: reaction in the MetaNetX namespace

Reaction: Myristoyl-ACP (n-C14:0ACP) (MNXM1564030) + NADP(+) (MNXM5) = trans-Tetradec-2-enoyl-[acyl-carrier protein] (MNXM1564110) + NADPH (MNXM738702)
Not balanced or not checked.
Compounds:
- Myristoyl-ACP (n-C14:0ACP) (MNXM1564030; vmhM:myrsACP), C14H27OS*, charge 0, SMILES [*]SC(=O)CCCCCCCCCCCCC
- NADP(+) (MNXM5; chebi:58349), C21H25N7O17P3, charge -3, SMILES NC(=O)C1=CC=C[N+]([C@@H]2O[C@H](COP(=O)([O-])OP(=O)([O-])OC[C@H]3O[C@@H](N4C=NC5=C4N=CN=C5N)[C@H](OP(=O)([O-])[O-])[C@@H]3O)[C@@H](O)[C@H]2O)=C1
- trans-Tetradec-2-enoyl-[acyl-carrier protein] (MNXM1564110; vmhM:tmrs2eACP), C25H45N2O8PS*, charge -1, SMILES [*]OP(=O)([O-])OCC(C)(C)C(O)C(=O)NCCC(=O)NCCSC(=O)C=CCCCCCCCCCCC
- NADPH (MNXM738702; chebi:57783), C21H26N7O17P3, charge -4, SMILES NC(=O)C1=CN([C@@H]2O[C@H](COP(=O)([O-])OP(=O)([O-])OC[C@H]3O[C@@H](N4C=NC5=C4N=CN=C5N)[C@H](OP(=O)([O-])[O-])[C@@H]3O)[C@@H](O)[C@H]2O)C=CC1

The same reaction in each source database:
- VMH EAR140y: Nicotinamide adenine dinucleotide phosphate - reduced + h + trans-Tetradec-2-enoyl-[acyl-carrier protein] => Nicotinamide adenine dinucleotide phosphate + Myristoyl-ACP (n-C14:0ACP)
